SO3393 regulon
Shewanella piezotolerans WP3, RegPrecise 3

Biological process: Drug resistance
Regulator family: TetR
Regulator locus tag: swp_0976
Regulog: SO3393 - Shewanellaceae
Regulator type: Transcription factor
Regulation mode: repressor
Size: 2 genes in 2 operons
Method: comparative genomics reconstruction; positions are relative to the first gene's start codon

Regulated operons:
- SO3392. Sites: TTTTGAATGTTTGTTCAAAA at -84 (score 5.5); ACTTGAATGATTATTCAAAT at -60 (score 5); TCTTGAATGTTCATTCAAGA at -33 (score 7). Genes: SO3392 (swp_0975): NADH-dependent flavin oxidoreductase, Oye family.
- SO3393. Sites: TCTTGAATGAACATTCAAGA at -2 (score 7); ATTTGAATAATCATTCAAGT at 25 (score 5); TTTTGAACAAACATTCAAAA at 49 (score 5.5). Genes: SO3393 (swp_0976): Transcriptional regulator, TetR family.
